Curated lipid reactions of one Mycobacterium tuberculosis H37Rv enzyme (SwissLipids):

1. dodecanoyl-CoA + H+ + malonyl-[ACP] => CO2 + 3-oxotetradecanoyl-[ACP] + CoA (RHEA:43641)
2. H+ + malonyl-[ACP] + tetradecanoyl-CoA => 3-oxohexadecanoyl-[ACP] + CoA + CO2 (RHEA:43645)
3. H+ + hexadecanoyl-CoA + malonyl-[ACP] => 3-oxooctadecanoyl-[ACP] + CoA + CO2 (RHEA:43649)
4. H+ + malonyl-[ACP] + decanoyl-CoA => CoA + 3-oxododecanoyl-[ACP] + CO2 (RHEA:43653)
5. octanoyl-CoA + malonyl-[ACP] + H+ => 3-oxodecanoyl-[ACP] + CO2 + CoA (RHEA:42265)
6. H+ + malonyl-[ACP] + hexanoyl-CoA => CoA + 3-oxooctanoyl-[ACP] + CO2 (RHEA:42257)

The entry described above is fabH (Mycobacterial beta-ketoacyl-[acyl-carrier-protein] synthase III, P9WNG3), Mycobacterium tuberculosis H37Rv.